Automatic matches of the figure's words to Homo sapiens gene names (unchecked): CXCR5, SRC, PTEN, PI3, DOCK2

Caption: CXCR5 activate PI3K isoforms through Gα-Src-FAK pathway or via Gβ/γ pathway leading to subsequent activation of ERK1/2. LNCaP cells express PI3Kp110α, PI3Kp110β and PI3Kp110δ, while PC3 cells express PI3Kp110α, PI3Kp110β and PI3Kp110γ. Perhaps owing to their more aggressive phenotype, PC3 cells are capable of exploiting both Gα-Src-FAK and Gβ/γ-mediated events leading to enhanced migration and invasion, while LNCaP cells are only able to take advantage of the Gα-Src-FAK-mediated pathway following CXCL13-CXCR5 interaction.
Paper: PI3Kp110-, Src-, FAK-dependent and DOCK2-independent migration and invasion of CXCL13-stimulated prostate cancer cells. Christelle P El Haibi, et al. Mol Cancer. 2010;9:85-85. PMC2873439, F7
Pathway figure: CXCR5 activate PI3K isoforms through GAlpha-Src-FAK pathway or via GB/G pathway leading to subsequent activation of ERK1/2
